Complex: Ache-T (G4)-Prima1 complex
Organism: Rattus norvegicus
Source: CORUM 5.0

Subunits:
Ache
Prima1